MNXR152952: 3-aminopropanal:NAD+ oxidoreductase

Reaction: NADH + beta-alanine + 2 H(+) = 3-aminopropanal + NAD(+) + H2O
Mass and charge balanced.
Compounds:
- NADH (MNXM10; chebi:57945), C21H27N7O14P2, charge -2, SMILES NC(=O)C1=CN([C@@H]2O[C@H](COP(=O)([O-])OP(=O)([O-])OC[C@H]3O[C@@H](N4C=NC5=C4N=CN=C5N)[C@H](O)[C@@H]3O)[C@@H](O)[C@H]2O)C=CC1
- beta-alanine (MNXM144; chebi:57966), C3H7NO2, charge 0, SMILES [NH3+]CCC(=O)[O-]
- H(+) (MNXM1; mnx:PROTON), H, charge 1, SMILES [H+]
- 3-aminopropanal (MNXM736082; chebi:58374), C3H8NO, charge 1, SMILES [NH3+]CCC=O
- NAD(+) (MNXM8; chebi:57540), C21H26N7O14P2, charge -1, SMILES NC(=O)C1=CC=C[N+]([C@@H]2O[C@H](COP(=O)([O-])OP(=O)([O-])OC[C@H]3O[C@@H](N4C=NC5=C4N=CN=C5N)[C@H](O)[C@@H]3O)[C@@H](O)[C@H]2O)=C1
- H2O (WATER; mnx:WATER), H2O, charge 0, SMILES [H]O[H]
EC numbers: 1.2.1; 1.2.1.-; 1.2.1.19 (aminobutyraldehyde dehydrogenase); 1.2.1.3 (aldehyde dehydrogenase (NAD(+))); 1.2.1.5 (aldehyde dehydrogenase [NAD(P)(+)])

The same reaction in each source database:
- BiGG APOR (3-aminopropanal:NAD+ oxidoreductase): Beta-Alanine + 2 H+ + Nicotinamide adenine dinucleotide - reduced = Beta-Aminopropion aldehyde + H2O H2O + Nicotinamide adenine dinucleotide
- BiGG BAMPPALDOX (Beta-Aminopropion aldehyde NAD+ oxidoreductase): Beta-Alanine + 2 H+ + Nicotinamide adenine dinucleotide - reduced = H2O H2O + Nicotinamide adenine dinucleotide + Beta-Aminopropion aldehyde
- BiGG BAMPPALDOXm (Beta-Aminopropion aldehyde:NAD+ oxidoreductase (m)): 2 H+ + Nicotinamide adenine dinucleotide - reduced + Beta-Alanine = H2O H2O + Nicotinamide adenine dinucleotide + Beta-Aminopropion aldehyde
- KEGG R00904 (3-aminopropanal:NAD+ oxidoreductase): 3-Aminopropanal + NAD+ + H2O <=> beta-Alanine + NADH + H+
- MetaCyc RXN-12332: 3-aminopropanal + NAD+ + H2O = 2 H+ + beta-alanine + NADH
- Rhea 30695: 3-aminopropanal + NAD(+) + H2O = beta-alanine + NADH + 2 H(+)
- ModelSEED rxn00653 (3-aminopropanal:NAD+ oxidoreductase; R00904; aldehyde dehydrogenase (3-aminopropanal, NAD); beta-Aminopropion aldehyde:NAD+ oxidoreductase): NADH + 2 H+ + beta-Alanine = H2O + NAD + 3-Aminopropanal
- ModelSEED rxn22781 (RXN-12332.x; 3-aminopropanal:NAD+ oxidoreductase; aldehyde dehydrogenase (3-aminopropanal, NAD); beta-Aminopropion aldehyde:NAD+ oxidoreductase): H2O + NAD + 3-Aminopropanal = NADH + 2 H+ + beta-Alanine
- ModelSEED rxn28322 (RXN-6382.m.chlamyexp.NAD_NADH; 3-aminopropanal:NAD+ oxidoreductase; aldehyde dehydrogenase (3-aminopropanal, NAD); beta-Aminopropion aldehyde:NAD+ oxidoreductase): H2O + NAD + 3-Aminopropanal = NADH + 2 H+ + beta-Alanine
- ModelSEED rxn31895 (3-aminopropanal:NAD+ oxidoreductase; aldehyde dehydrogenase (3-aminopropanal, NAD); beta-Aminopropion aldehyde:NAD+ oxidoreductase; rxn1201_p): H2O + NAD + 3-Aminopropanal = NADH + 2 H+ + beta-Alanine
- VMH BAMPPALDOX: Water + beta-Aminopropion aldehyde + Nicotinamide adenine dinucleotide => 2 h + Nicotinamide adenine dinucleotide - reduced + beta-alanine
- VMH BAMPPALDOXm: Water + Nicotinamide adenine dinucleotide + beta-Aminopropion aldehyde => 2 h + Nicotinamide adenine dinucleotide - reduced + beta-alanine
